Organism: Paenarthrobacter aurescens (strain TC1)

Member: Phosphoenolpyruvate carboxykinase [GTP], gene pckG (AAur_0832), UniProt A1R317, EC 4.1.1.32
  oxaloacetate + GTP = phosphoenolpyruvate + GDP + CO2 [RHEA:10388]
  Cofactors: Mn(2+)
  Location: Cytoplasm
  Evidence for the pathway: by sequence model

Pathway: gluconeogenesis (carbohydrate biosynthesis) in Paenarthrobacter aurescens (strain TC1).
